potential phenazine-modifying enzyme probable glutamine amidotransferase (phzH, PA0051)

Organism: Pseudomonas aeruginosa PAO1
Location: Cytoplasmic
General function: phenazine biosynthetic process, asparagine biosynthetic process, metabolic process
Specific function: catalytic activity, asparagine synthase (glutamine-hydrolyzing) activity